Quartz
Mus musculus, Comparative Toxicogenomics Database, MeSH D011791

Quartz results in increased expression of protein:
- Col1a2, Fgf7, Snai1, Twist1, Vim (PMID 36868510)
- Acta2, Col1a1, Fn1 (PMID 36053221)
- Anxa5 (PMID 20085295)
- Il1rl1 (PMID 37399107)
- Ptgs2 (PMID 17222177)

Quartz results in increased expression of mRNA:
- Acta2, Il1rl1 (PMID 37399107)
- Fn1, Il6 (PMID 36477571)
- Il1a (PMID 36840754)
- Tnf (PMID 19298665)

Quartz results in decreased expression of mRNA:
- Cav1 (PMID 36053221)
- Psmb9 (PMID 35506645)

Quartz affects the expression of protein:
- Gls, Yap1 (PMID 36053221)

Quartz results in decreased expression of protein:
- Cav1 (PMID 36053221)

Quartz results in decreased activity of protein:
- G6pdx (PMID 18370412)

Quartz results in increased import of protein:
- Il1a (PMID 36840754)

Quartz results in decreased phosphorylation of protein:
- Stat3 (PMID 36868510)

Quartz results in increased secretion of protein:
- Tnf (PMID 19298665)

Quartz affects the localization of protein:
- Yap1 (PMID 36053221)

Interactions in context:
- CAV1 protein modified form inhibits the reaction [Quartz results in increased expression of ACTA2 protein] (PMID 36053221)
- Nicotine promotes the reaction [Quartz results in increased expression of ACTA2 protein] (PMID 36868510)
- [Nicotine co-treated with Quartz] results in increased expression of BDNF protein (PMID 36868510)
- CAT protein inhibits the reaction [Ascorbic Acid promotes the reaction [Quartz results in increased secretion of TNF protein]] (PMID 19298665)
- CAT protein inhibits the reaction [Quartz results in increased secretion of TNF protein] (PMID 19298665)
- CAV1 protein modified form inhibits the reaction [Quartz affects the localization of YAP1 protein] (PMID 36053221)
- CAV1 protein modified form inhibits the reaction [Quartz results in increased expression of COL1A1 protein] (PMID 36053221)
- CAV1 protein modified form inhibits the reaction [Quartz results in increased expression of FN1 protein] (PMID 36053221)
- CAV1 protein modified form inhibits the reaction [Quartz results in increased expression of GLS protein] (PMID 36053221)
- CAV1 protein modified form inhibits the reaction [Quartz results in increased expression of YAP1 protein] (PMID 36053221)
- [Nicotine co-treated with Quartz] results in increased expression of CDH1 protein (PMID 36868510)
- [Nicotine co-treated with Quartz] results in increased expression of CDH2 protein (PMID 36868510)
- staurosporine aglycone inhibits the reaction [[Nicotine co-treated with Quartz] results in increased expression of CDH2 protein] (PMID 36868510)
- Nicotine promotes the reaction [Quartz results in increased expression of COL1A2 protein] (PMID 36868510)
- Nicotine promotes the reaction [Quartz results in increased expression of FGF7 protein] (PMID 36868510)
- Nicotine promotes the reaction [Quartz results in increased expression of FN1 protein] (PMID 36868510)
- Quartz results in increased expression of [JUN protein binds to FOS protein] (PMID 37399107)
- Glutathione inhibits the reaction [Quartz results in decreased activity of G6PDX protein] (PMID 18370412)
- GSDMD promotes the reaction [Quartz results in increased secretion of IL1A protein] (PMID 36840754)
- IFNG protein promotes the reaction [Ascorbic Acid promotes the reaction [Quartz results in increased secretion of TNF protein]] (PMID 19298665)
- IFNG protein promotes the reaction [Quartz results in increased secretion of TNF protein] (PMID 19298665)
- Cytochalasin D inhibits the reaction [Quartz results in increased import of IL1A protein] (PMID 36840754)
- Cytochalasin D promotes the reaction [Quartz results in increased secretion of IL1A protein] (PMID 36840754)
- N-(4-(N-(3-methoxypyrazin-2-yl)sulfamoyl)phenyl)-3-(5-nitrothiophene-2-yl)acrylamide inhibits the reaction [Quartz results in increased secretion of IL1A protein] (PMID 36840754)
- Quartz results in increased expression of and results in increased secretion of IL1A protein (PMID 36840754)
- [Nicotine co-treated with Quartz] results in increased expression of IL33 protein (PMID 36868510)
- Quartz results in increased expression of and results in increased secretion of IL33 protein (PMID 37399107)
- Cytochalasin D inhibits the reaction [Quartz results in increased activity of and results in increased secretion of LDHA protein] (PMID 36840754)
- Quartz results in increased activity of and results in increased secretion of LDHA protein (PMID 36840754)
- [Nicotine co-treated with Quartz] results in increased expression of MKI67 protein (PMID 36868510)
- NPM1 affects the susceptibility to Quartz (PMID 37399107)
- [Nicotine co-treated with Quartz] results in increased phosphorylation of NTRK2 protein (PMID 36868510)
- staurosporine aglycone inhibits the reaction [[Nicotine co-treated with Quartz] results in increased expression of NTRK2 protein] (PMID 36868510)
- [Quartz co-treated with Ascorbic Acid] results in increased expression of PTGS2 mRNA (PMID 17222177)
- [Quartz co-treated with Ascorbic Acid] results in increased expression of PTGS2 protein (PMID 17222177)
- [Nicotine co-treated with Quartz] results in increased expression of SFTPC protein (PMID 36868510)
- Nicotine inhibits the reaction [Quartz results in decreased phosphorylation of STAT3 protein] (PMID 36868510)
- staurosporine aglycone inhibits the reaction [[Nicotine co-treated with Quartz] results in increased phosphorylation of STAT3 protein] (PMID 36868510)
- Ascorbic Acid promotes the reaction [Quartz results in increased expression of TNF mRNA] (PMID 19298665)
- Ascorbic Acid promotes the reaction [Quartz results in increased secretion of TNF protein] (PMID 19298665)
- Butylated Hydroxytoluene inhibits the reaction [Dextran Sulfate promotes the reaction [Ascorbic Acid promotes the reaction [Quartz results in increased secretion of TNF protein]]] (PMID 19298665)
- Butylated Hydroxytoluene inhibits the reaction [Dextran Sulfate promotes the reaction [Quartz results in increased secretion of TNF protein]] (PMID 19298665)
- Dextran Sulfate promotes the reaction [Ascorbic Acid promotes the reaction [Quartz results in increased secretion of TNF protein]] (PMID 19298665)
- Dextran Sulfate promotes the reaction [Quartz results in increased secretion of TNF protein] (PMID 19298665)
- Mannitol inhibits the reaction [Ascorbic Acid promotes the reaction [Quartz results in increased secretion of TNF protein]] (PMID 19298665)
- Mannitol inhibits the reaction [Quartz results in increased secretion of TNF protein] (PMID 19298665)
- Nicotine promotes the reaction [Quartz results in increased expression of TWIST1 protein] (PMID 36868510)
- staurosporine aglycone inhibits the reaction [[Nicotine co-treated with Quartz] results in increased expression of TWIST1 protein] (PMID 36868510)
- Nicotine promotes the reaction [Quartz results in increased expression of VIM protein] (PMID 36868510)
- staurosporine aglycone inhibits the reaction [[Nicotine co-treated with Quartz] results in increased expression of VIM protein] (PMID 36868510)

Effects on cell and tissue processes:
- Quartz results in decreased collagen fibril organization, in Lung (PMID 37399107)
- Quartz results in increased collagen metabolic process, in Lung (PMID 36477571)
- Quartz affects glycerophospholipid metabolic process, in Lung (PMID 36477571)
- [Quartz affects glycerophospholipid metabolic process] which affects the abundance of Glycerophospholipids metabolite, in Lung (PMID 36477571)
- Nicotine promotes the reaction [Quartz results in increased positive regulation of cardiac epithelial to mesenchymal transition], in Lung (PMID 36868510)
- Ascorbic Acid promotes the reaction [Quartz results in decreased positive regulation of cell population proliferation], in RAW 264.7 Cells (PMID 27381660)
- Quartz results in decreased positive regulation of cell population proliferation, in RAW 264.7 Cells (PMID 27381660)
- Quartz results in increased positive regulation of collagen biosynthetic process, in Lung (PMID 37399107)
- Quartz results in increased positive regulation of cytokine production involved in inflammatory response, in Lung (PMID 36477571)
- Quartz results in increased positive regulation of epithelial to mesenchymal transition, in Lung (PMID 36868510)
- [Quartz results in increased positive regulation of interleukin-33 production] which results in increased secretion of IL33 protein, in Alveolar Epithelial Cells (PMID 37399107)
- [[Quartz results in increased expression of IL33 protein] which results in increased expression of NPM1 protein] which results in increased positive regulation of myofibroblast differentiation, in Lung, Epithelial Cells, Fibroblasts, Myofibroblasts (PMID 37399107)
- [Quartz affects sphingolipid metabolic process] which affects the abundance of Sphingolipids metabolite, in Lung (PMID 36477571)
- [Quartz results in increased expression of [JUN protein binds to FOS protein]] which results in increased transcription factor AP-1 complex, in Lung (PMID 37399107)
